crenigacestat
Rattus norvegicus, Comparative Toxicogenomics Database, MeSH C000654634

Interactions in context:
- crenigacestat affects the reaction [Aconitine affects the expression of HCN4 protein] (PMID 32234357)
- crenigacestat inhibits the reaction [Aconitine results in increased expression of HES1 protein] (PMID 32234357)
- crenigacestat inhibits the reaction [Aconitine results in increased expression of NOTCH1 protein modified form] (PMID 32234357)

Effects on cell and tissue processes:
- crenigacestat inhibits the reaction [Aconitine results in increased heart contraction], in Heart Ventricles, Muscle Cells, Cells, Cultured (PMID 32234357)
